Type: protein
Organism: Homo sapiens

Targets:
[this protein] up-regulates the activity of GNA15 by binding. PMID 33886554
[this protein] up-regulates the activity of GNAS by binding. PMID 33886554

Regulator: GPR21
Identifier: Q99679
Protein name: Probable G protein-coupled receptor 21